Pathway: nitrate reduction (assimilation)
Organism: Shewanella sediminis (strain HAW-EB3)

Class: Nitrogen metabolism

Member: Cytochrome c-552, gene nrfA (Ssed_0931), UniProt A8FRR9, EC 1.7.2.2
  6 Fe(III)-[cytochrome c] + NH4(+) + 2 H2O = 6 Fe(II)-[cytochrome c] + nitrite + 8 H(+) [RHEA:13089]
  Cofactors: Ca(2+), heme c
  Location: Periplasm
  Function: Catalyzes the reduction of nitrite to ammonia, consuming six electrons in the process.
  Evidence for the pathway: by sequence model
